Pathway: N-acetylmuramate degradation
Organism: Escherichia coli O1:K1 / APEC

Class: Amino-sugar metabolism

Member: N-acetylmuramic acid 6-phosphate etherase, gene murQ (Ecok1_23390), UniProt A1ADU3, EC 4.2.1.126
  N-acetyl-D-muramate 6-phosphate + H2O = N-acetyl-D-glucosamine 6-phosphate + (R)-lactate [RHEA:26410]
  Function: Specifically catalyzes the cleavage of the D-lactyl ether substituent of MurNAc 6-phosphate, producing GlcNAc 6-phosphate and D-lactate. Together with AnmK, is also required for the utilization of anhydro-N-acetylmuramic acid (anhMurNAc) either imported from the medium or derived from its own cell wall murein, and thus plays a role in cell wall recycling.
  Evidence for the pathway: by sequence model
